Ligand: Ear1
Organism: Mus musculus
Protein name: Eosinophil cationic protein 1

Receptors in cell-cell communication lists:
G3X8Y8: listed by OmniPath ligrecextra; stimulation; PMID 18195069